Category: Leucine-rich repeat kinase (LRRK) family
Organism: Homo sapiens
Source: scConnect, family

Members (2):
LRRK1, LRRK2